Reaction: NADH + trans-but-2-enoyl-[acp] = Butyryl-[acp] + NAD(+)
Not balanced or not checked.
Compounds:
- NADH (MNXM10; chebi:57945), C21H27N7O14P2, charge -2, SMILES NC(=O)C1=CN([C@@H]2O[C@H](COP(=O)([O-])OP(=O)([O-])OC[C@H]3O[C@@H](N4C=NC5=C4N=CN=C5N)[C@H](O)[C@@H]3O)[C@@H](O)[C@H]2O)C=CC1
- trans-but-2-enoyl-[acp] (MNXM728706; chebi:132146), C4H5OS*, charge 0, SMILES [*]SC(=O)/C=C/C
- Butyryl-[acp] (MNXM728732; chebi:3247), C4H7OS*, charge 0, SMILES [*]SC(=O)CCC
- NAD(+) (MNXM8; chebi:57540), C21H26N7O14P2, charge -1, SMILES NC(=O)C1=CC=C[N+]([C@@H]2O[C@H](COP(=O)([O-])OP(=O)([O-])OC[C@H]3O[C@@H](N4C=NC5=C4N=CN=C5N)[C@H](O)[C@@H]3O)[C@@H](O)[C@H]2O)=C1

The same reaction in each source database:
- KEGG: Butyryl-[acp] + NAD+ <=> But-2-enoyl-[acyl-carrier protein] + NADH + H+

Names: butyryl-[acp]:NAD+ trans-2-oxidoreductase; enoyl-[acyl-carrier-protein] reductase (NADH)
EC numbers: 1.3.1.9 (enoyl-[acyl-carrier-protein] reductase (NADH)); 2.3.1.-
Source identifiers: KEGG R04429
MetaNetX MNXR148725
